Adenosine Diphosphate
organism not stated, Comparative Toxicogenomics Database, MeSH D000244

Interactions in context:
- KIF1A protein binds to Adenosine Diphosphate analog (PMID 15286375)

Effects on cell and tissue processes:
- Adenosine Diphosphate results in increased leukocyte degranulation, in Blood Platelets (PMID 9935039)
- [Adenosine Diphosphate co-treated with KNG1 protein] results in increased vasodilation, in Coronary Vessels (PMID 21076023)
